Organism: Mus musculus
Assembly: Hetero-octamer

Components:
1. Terf2 (Telomeric repeat-binding factor 2, UniProt O35144), 2 copies
2. Terf1 (Telomeric repeat-binding factor 1, UniProt P70371), 2 copies
3. Acd (Adrenocortical dysplasia protein, UniProt Q5EE38), 1 copy
4. Terf2ip (Telomeric repeat-binding factor 2-interacting protein 1, UniProt Q91VL8), 1 copy
5. Pot1a (Protection of telomeres protein 1, UniProt Q91WC1), 1 copy
6. Tinf2 (TERF1-interacting nuclear factor 2, UniProt Q9QXG9), 1 copy

Evidence: biological system reconstruction evidence based on orthology evidence used in manual assertion (ECO:0005544)
References: PMID 15383534, PMID 23299958, PMID 21852327, PMID 21346783, PMID 22965356, PMID 20125188

Complex: Shelterin complex
Complex Portal accession: CPX-153

The Shelterin (Telosome) complex is a DNA-binding protein complex that associates with the telomeres that cap the ends of eukaryotic chromosomes and distinguishes them from sites of DNA damage thus sheltering chromosome ends from being inappropriately processed by the DNA repair machinery. Consequently it plays an essential role in maintaining telomere structure and integrity. Three subunits can interact directly either with single-stranded (Pot1) or double-stranded telomeric DNA (Terf1 and Terf2).

Properties: MW ~ 1 MDa

Gene Ontology: telomere capping (GO:0016233); shelterin complex (GO:0070187); positive regulation of telomere maintenance (GO:0032206); double-stranded/single-stranded junction telomeric DNA binding (GO:0090655)